Organism: Mammalia
Source: CORUM 5.0

Subunits:
1. ADRB2
2. Agtr1

Complex: ADRB2-Agtr1 complex